Increase, Oxidative Stress leads to Increase, Oocyte apoptosis
Key event relationship 3239, AOP-Wiki
Upstream event: Increase, Oxidative Stress
Downstream event: Increase, Oocyte apoptosis

Part of:
- Deposition of ionizing energy leads to population decline via impaired meiosis (AOP 396)